Reaction: Pyruvate + DXP synthase <-> Enzyme-ligand complex (SABIO-RK)

Escherichia coli: 1-deoxy-D-xylulose-5-phosphate synthase (EC 2.2.1.7), dxs (P77488). Source: 1-Deoxy-D-xylulose 5-phosphate synthase catalyzes a novel random sequential mechanism (PMID 21878632).
  - DXP synthase + Pyruvate => Enzyme-ligand complex